Crp regulon
Bacteroides stercoris ATCC 43183, RegPrecise 3

Regulator family: CRP
Regulator locus tag: BACSTE_03515
Regulog: Crp - Bacteroidaceae
Regulator type: Transcription factor
Regulation mode: activator
Size: 15 genes in 9 operons
Method: comparative genomics reconstruction; positions are relative to the first gene's start codon

Regulated operons:
- susC_Crp-4. Site: AAACATGCTATTCAGCATAAAA at -162 (score 5.3). Genes: susC_Crp-4 (BACSTE_00464): TonB-dependent outer membrane transporter of oligosaccharides.
- pflB-pflA. Site: TTTTATGCTCTTCAACATAAAA at -116 (score 6.1). Genes: pflB (BACSTE_00806): Pyruvate formate-lyase (EC 2.3.1.54); pflA (BACSTE_00807): Pyruvate formate-lyase activating enzyme (EC 1.97.1.4).
- crp. Site: ATTTGTGCTGTACAACACAGTT at -33 (score 4.6). Genes: crp (BACSTE_03515): transcriptional regulator, Crp/Fnr family.
- serB. Site: TTTTATGTTATTTAGCATAAAA at -74 (score 6.3). Genes: serB (BACSTE_01424): Phosphoserine phosphatase (EC 3.1.3.3).
- BACSTE_03638. Site: TTTTGTGTTATAAAACATAATC at -132 (score 5.7). Genes: BACSTE_03638: hypothetical protein.
- xylR-xylB. Site: AATAATGCTTTATAACATTGTA at -92 (score 4.3). Genes: xylR (BACSTE_01380): Predicted regulator of xylose utilization, NrtR family; xylB (BACSTE_01381): Xylulose kinase (EC 2.7.1.17).
- nupG. Site: CATTATGTTTTATAACATAAAT at -230 (score 5.7). Genes: nupG (BACSTE_03522): Nucleoside permease NupG.
- PF01694-PF01694-PF03372-PF01432-secDF. Sites: TTAATTGTTACACAAAAGAAAA at -188 (score 4.3); TTTTCTGTTATAGAACAGAATT at -61 (score 5.8). Genes: PF01694 (BACSTE_02140): Peptidase S54, rhomboid domain; PF01694 (BACSTE_02141): Peptidase S54, rhomboid domain; PF03372 (BACSTE_02142): Endonuclease/exonuclease/phosphatase; PF01432 (BACSTE_02143): Peptidase M3A/M3B, thimet/oligopeptidase F; secDF (BACSTE_02144): Preprotein translocase subunits SecD-SecF.
- PF09719. Site: TAACGTGCTATATAACATAAAA at -110 (score 5.4). Genes: PF09719 (BACSTE_01186): Putative redox-active protein (C_GCAxxG_C_C).
